Pathway figure: Biofunctional magnesium-coated Ti6Al4V scaffolds promote autophagy-dependent apoptosis in osteosarcoma by activating the AMPK/mTOR/ULK1 signaling pathway
Paper: Biofunctional magnesium-coated Ti6Al4V scaffolds promote autophagy-dependent apoptosis in osteosarcoma by activating the AMPK/mTOR/ULK1 signaling pathway. X. Wei, et al. Mater Today Bio. 2021 Sep;12:100147. PMC8523865, AF1

Caption: Figure
